Relations between molecules in a Homo sapiens pathway from NCI Pathway Interaction Database (part 1 of 2).
Pathway Commons derived these pairs by rule from the database's reactions. Any PMIDs belong to those reactions, and may not test the pair.

- Ca ++ affects CAMK2A [PMID 10777564, 12367511, 12482967, 12771126, 15363394, 16014732]; MAPK1, MAPK3 [PMID 1330321, 7898932, 7992057, 8223433, 8226933, 8248196 and 72 more].
- ATP affects FGFR1, NCAM1 [PMID 12791257, 16709412]; FGFR2 [PMID 16709412].
- GTP affects AKT1 [PMID 8524413, 8617294, 8978681, 9065430, 9108028, 9109420 and 14 more]; MAPK1, MAPK3 [PMID 1330321, 7898932, 7992057, 8223433, 8226933, 8248196 and 68 more]; PIK3CA [PMID 1375946, 1381348, 1655887, 1718989, 7499247, 7509794 and 56 more]; PIK3R1 [PMID 1375946, 1381348, 1655887, 1718989, 7499247, 7509794 and 62 more].
- sphingosine 1-phosphate affects MAPK1, MAPK3 [PMID 1330321, 7898932, 7992057, 8223433, 8226933, 8248196 and 71 more].
- AKT1 changes the state of RAF1 [PMID 8321321, 8349614, 8637718, 9091312, 9933647, 10576742 and 62 more].
- Each of BCL6, BCR, EDNRA, EDNRB changes the state of ARFGAP1 [PMID 1319997, 2558572, 3144974, 8474027, 9388229, 15143197 and 2 more]; CALM1, CALM2, CALM3 [PMID 1319997, 2558572, 3144974, 8474027, 12429574, 15143197 and 4 more]; CHN2 [PMID 1319997, 2558572, 3144974, 8474027, 15143197, 16452634 and 2 more]; HRAS [PMID 1319997, 1379346, 2558572, 3144974, 7637786, 7684828 and 32 more]; KRAS [PMID 1319997, 2558572, 3144974, 8474027, 10918068, 12782630 and 4 more]; NFATC2 [PMID 1319997, 2558572, 3144974, 8474027, 15117942, 15143197 and 2 more]; NRAS [PMID 1319997, 1379346, 2558572, 3144974, 8474027, 9228027 and 12 more]; PRKCA [PMID 1319997, 2558572, 3144974, 8319594, 8474027, 8486706 and 10 more]; PRKCB, PRKCG [PMID 1319997, 2558572, 3144974, 8319594, 8474027, 9296496 and 4 more]; PRKCD [PMID 1319997, 2558572, 3144974, 7935392, 8319594, 8474027 and 8 more]; PRKCE [PMID 1319997, 2558572, 3144974, 7737351, 8319594, 8474027 and 8 more]; PRKCH [PMID 1319997, 2558572, 3144974, 8319594, 8474027, 15143197 and 2 more]; PRKCQ [PMID 1319997, 2558572, 3144974, 3919143, 8319594, 8474027 and 8 more]; PRRT2 [PMID 1319997, 2558572, 3144974, 8474027, 10342794, 11532940 and 3 more]; RASGRP1 [PMID 1319997, 2558572, 3144974, 8474027, 9819387, 15143197 and 3 more]; RASGRP2 [PMID 1319997, 2558572, 3144974, 8474027, 10918068, 14702343 and 3 more]; RRAS [PMID 1319997, 2558572, 3144974, 8474027, 9228027, 10777492 and 10 more]; TRPC3 [PMID 1319997, 2558572, 3144974, 8474027, 10677043, 15143197 and 2 more].
- BLNK changes the state of ARFGAP1 [PMID 1319997, 1708307, 2558572, 3144974, 8125934, 8316840 and 21 more]; CALM1, CALM2, CALM3 [PMID 1319997, 1708307, 2558572, 3144974, 8125934, 8316840 and 23 more]; CHN2 [PMID 1319997, 1708307, 2558572, 3144974, 8125934, 8316840 and 21 more]; HRAS [PMID 1319997, 1379346, 1708307, 2558572, 3144974, 7637786 and 51 more]; KRAS [PMID 1319997, 1708307, 2558572, 3144974, 8125934, 8316840 and 23 more]; NFATC2 [PMID 1319997, 1708307, 2558572, 3144974, 8125934, 8316840 and 21 more]; NRAS [PMID 1319997, 1379346, 1708307, 2558572, 3144974, 8125934 and 31 more]; PRKCA [PMID 1319997, 1374290, 1376928, 1599430, 1705565, 1708307 and 48 more]; PRKCB [PMID 1319997, 1374290, 1376928, 1599430, 1705565, 1708307 and 39 more]; PRKCD [PMID 1319997, 1374290, 1376928, 1599430, 1705565, 1708307 and 38 more]; PRKCE [PMID 1319997, 1374290, 1376928, 1599430, 1705565, 1708307 and 38 more]; PRKCG [PMID 1319997, 1374290, 1376928, 1599430, 1705565, 1708307 and 35 more]; PRKCH [PMID 1319997, 1374290, 1376928, 1599430, 1705565, 1708307 and 32 more]; PRKCQ [PMID 1319997, 1374290, 1376928, 1599430, 1705565, 1708307 and 38 more]; PRRT2 [PMID 1319997, 1708307, 2558572, 3144974, 8125934, 8316840 and 22 more]; RASGRP1 [PMID 1319997, 1374290, 1376928, 1599430, 1705565, 1708307 and 40 more]; RASGRP2 [PMID 1319997, 1374290, 1376928, 1599430, 1705565, 1708307 and 34 more]; RRAS [PMID 1319997, 1708307, 2558572, 3144974, 8125934, 8316840 and 29 more]; TRPC3 [PMID 1319997, 1374290, 1376928, 1599430, 1705565, 1708307 and 36 more].
- BTK changes the state of ARFGAP1 [PMID 1319997, 1708307, 2558572, 3144974, 8125934, 8316840 and 21 more]; CALM1, CALM2, CALM3 [PMID 1319997, 1708307, 2558572, 3144974, 8125934, 8316840 and 23 more]; CHN2 [PMID 1319997, 1708307, 2558572, 3144974, 8125934, 8316840 and 21 more]; HRAS [PMID 1319997, 1379346, 1708307, 2558572, 3144974, 7637786 and 51 more]; KRAS [PMID 1319997, 1708307, 2558572, 3144974, 8125934, 8316840 and 23 more]; NFATC2 [PMID 1319997, 1708307, 2558572, 3144974, 8125934, 8316840 and 21 more]; NRAS [PMID 1319997, 1379346, 1708307, 2558572, 3144974, 8125934 and 31 more]; PRKCA [PMID 1319997, 1374290, 1376928, 1599430, 1705565, 1708307 and 54 more]; PRKCB [PMID 1319997, 1374290, 1376928, 1599430, 1705565, 1708307 and 45 more]; PRKCD [PMID 1319997, 1374290, 1376928, 1599430, 1705565, 1708307 and 54 more]; PRKCE [PMID 1319997, 1374290, 1376928, 1599430, 1705565, 1708307 and 45 more]; PRKCG [PMID 1319997, 1374290, 1376928, 1599430, 1705565, 1708307 and 35 more]; PRKCH [PMID 1319997, 1374290, 1376928, 1599430, 1705565, 1708307 and 32 more]; PRKCQ [PMID 1319997, 1374290, 1376928, 1599430, 1705565, 1708307 and 47 more]; PRRT2 [PMID 1319997, 1708307, 2558572, 3144974, 8125934, 8316840 and 22 more]; RASGRP1 [PMID 1319997, 1374290, 1376928, 1599430, 1705565, 1708307 and 48 more]; RASGRP2 [PMID 1319997, 1374290, 1376928, 1599430, 1705565, 1708307 and 42 more]; RRAS [PMID 1319997, 1708307, 2558572, 3144974, 8125934, 8316840 and 29 more]; TRPC3 [PMID 1319997, 1374290, 1376928, 1599430, 1705565, 1708307 and 43 more].
- Each of CD79A, CD79B changes the state of ARFGAP1 [PMID 1319997, 2558572, 3144974, 8474027, 9388229, 15143197 and 2 more]; CALM1, CALM2, CALM3 [PMID 1319997, 2558572, 3144974, 8474027, 12429574, 15143197 and 4 more]; CHN2 [PMID 1319997, 2558572, 3144974, 8474027, 15143197, 16452634 and 2 more]; HRAS [PMID 1319997, 1379346, 2558572, 3144974, 7637786, 7684828 and 32 more]; KRAS [PMID 1319997, 2558572, 3144974, 8474027, 10918068, 12782630 and 4 more]; NFATC2 [PMID 1319997, 2558572, 3144974, 8474027, 15117942, 15143197 and 2 more]; NRAS [PMID 1319997, 1379346, 2558572, 3144974, 8474027, 9228027 and 12 more]; PRKCA [PMID 1319997, 1374290, 1376928, 1599430, 1705565, 2011584 and 29 more]; PRKCB [PMID 1319997, 1374290, 1376928, 1599430, 1705565, 2011584 and 20 more]; PRKCD [PMID 1319997, 1374290, 1376928, 1599430, 1705565, 2011584 and 19 more]; PRKCE [PMID 1319997, 1374290, 1376928, 1599430, 1705565, 2011584 and 19 more]; PRKCG [PMID 1319997, 1374290, 1376928, 1599430, 1705565, 2011584 and 16 more]; PRKCH [PMID 1319997, 1374290, 1376928, 1599430, 1705565, 2011584 and 13 more]; PRKCQ [PMID 1319997, 1374290, 1376928, 1599430, 1705565, 2011584 and 19 more]; PRRT2 [PMID 1319997, 2558572, 3144974, 8474027, 10342794, 11532940 and 3 more]; RASGRP1 [PMID 1319997, 1374290, 1376928, 1599430, 1705565, 2011584 and 21 more]; RASGRP2 [PMID 1319997, 1374290, 1376928, 1599430, 1705565, 2011584 and 15 more]; RRAS [PMID 1319997, 2558572, 3144974, 8474027, 9228027, 10777492 and 10 more]; TRPC3 [PMID 1319997, 1374290, 1376928, 1599430, 1705565, 2011584 and 17 more].
- CTNND1 changes the state of CDH1 [PMID 15509650].
- EDN1 changes the state of ARFGAP1 [PMID 1319997, 2558572, 3144974, 8474027, 9388229, 15143197 and 2 more]; CALM1 [PMID 1319997, 2558572, 3144974, 8474027, 12429574, 15143197 and 7 more]; CALM2, CALM3 [PMID 1319997, 2558572, 3144974, 8474027, 12429574, 15143197 and 4 more]; CHN2 [PMID 1319997, 2558572, 3144974, 8474027, 15143197, 16452634 and 2 more]; HRAS [PMID 1319997, 1379346, 2558572, 3144974, 7637786, 7684828 and 32 more]; KRAS [PMID 1319997, 2558572, 3144974, 8474027, 10918068, 12782630 and 4 more]; NFATC2 [PMID 1319997, 2558572, 3144974, 8474027, 15117942, 15143197 and 2 more]; NRAS [PMID 1319997, 1379346, 2558572, 3144974, 8474027, 9228027 and 12 more]; PRKCA [PMID 1319997, 2558572, 3144974, 8319594, 8474027, 8486706 and 10 more]; PRKCB, PRKCG [PMID 1319997, 2558572, 3144974, 8319594, 8474027, 9296496 and 4 more]; PRKCD [PMID 1319997, 2558572, 3144974, 7935392, 8319594, 8474027 and 8 more]; PRKCE [PMID 1319997, 2558572, 3144974, 7737351, 8319594, 8474027 and 8 more]; PRKCH [PMID 1319997, 2558572, 3144974, 8319594, 8474027, 15143197 and 2 more]; PRKCQ [PMID 1319997, 2558572, 3144974, 3919143, 8319594, 8474027 and 8 more]; PRRT2 [PMID 1319997, 2558572, 3144974, 8474027, 10342794, 11532940 and 3 more]; RASGRP1 [PMID 1319997, 2558572, 3144974, 8474027, 9819387, 15143197 and 3 more]; RASGRP2 [PMID 1319997, 2558572, 3144974, 8474027, 10918068, 14702343 and 3 more]; RRAS [PMID 1319997, 2558572, 3144974, 8474027, 9228027, 10777492 and 10 more]; TRPC3 [PMID 1319997, 2558572, 3144974, 8474027, 10677043, 15143197 and 2 more].
- FGFR2 changes the state of FOS, JUN [PMID 12815619]; PIK3CA [PMID 11353842, 18469807]; PIK3R1 [PMID 11353842, 18469807, 31207222]; PLCG1 [PMID 1374684, 1381348, 1656221, 2466336, 2833705, 7517665 and 144 more]; STAT1 [PMID 9153303, 10918587, 17311277]; STAT3 [PMID 9153303, 10918587].
- FGFR3 changes the state of FOS, JUN [PMID 12815619]; PIK3CA, PIK3R1 [PMID 11353842, 18469807]; PLCG1 [PMID 1374684, 1381348, 1656221, 2466336, 2833705, 7517665 and 144 more]; STAT1 [PMID 8197134, 9153303, 9724754, 10542198, 10645003, 10748192 and 133 more]; STAT3 [PMID 9153303, 10918587].
- FRS2 changes the state of HRAS, NRAS [PMID 1371879, 1377053, 1569084, 1604323, 1721591, 1898771 and 110 more]; PIK3CA, PIK3R1 [PMID 11353842, 18469807].
- FRS3 changes the state of HRAS, NRAS [PMID 1371879, 1377053, 1569084, 1604323, 1721591, 1898771 and 110 more].
- GAB1 changes the state of AKT1 [PMID 1374684, 1381348, 1652056, 2466336, 2833705, 7543144 and 193 more]; PIK3CA [PMID 1375946, 1381348, 1652056, 1718989, 7499247, 7513258 and 70 more]; PIK3R1 [PMID 1375946, 1381348, 1718989, 7499247, 7513258, 7629060 and 43 more].
- Each of GNA11, GNA14, GNA15, GNAQ changes the state of ARFGAP1 [PMID 1319997, 2558572, 3144974, 8474027, 9388229, 15143197 and 2 more]; CALM1, CALM2, CALM3 [PMID 1319997, 2558572, 3144974, 8474027, 12429574, 15143197 and 4 more]; CHN2 [PMID 1319997, 2558572, 3144974, 8474027, 15143197, 16452634 and 2 more]; HRAS [PMID 1319997, 1379346, 2558572, 3144974, 7637786, 7684828 and 32 more]; KRAS [PMID 1319997, 2558572, 3144974, 8474027, 10918068, 12782630 and 4 more]; NFATC2 [PMID 1319997, 2558572, 3144974, 8474027, 15117942, 15143197 and 2 more]; NRAS [PMID 1319997, 1379346, 2558572, 3144974, 8474027, 9228027 and 12 more]; PRKCA [PMID 1319997, 1333955, 1644792, 2550068, 2558572, 2841328 and 42 more]; PRKCB [PMID 1319997, 1333955, 1644792, 2550068, 2558572, 2841328 and 34 more]; PRKCD [PMID 1319997, 1333955, 1644792, 2550068, 2558572, 2841328 and 43 more]; PRKCE [PMID 1319997, 1333955, 1644792, 2550068, 2558572, 2841328 and 34 more]; PRKCG [PMID 1319997, 1333955, 1644792, 2550068, 2558572, 2841328 and 25 more]; PRKCH [PMID 1319997, 1333955, 1644792, 2550068, 2558572, 2841328 and 22 more]; PRKCQ [PMID 1319997, 1333955, 1644792, 2550068, 2558572, 2841328 and 36 more]; PRRT2 [PMID 1319997, 2558572, 3144974, 8474027, 10342794, 11532940 and 3 more]; RASGRP1 [PMID 1319997, 1333955, 1644792, 2550068, 2558572, 2841328 and 37 more]; RASGRP2 [PMID 1319997, 1333955, 1644792, 2550068, 2558572, 2841328 and 31 more]; RRAS [PMID 1319997, 2558572, 3144974, 8474027, 9228027, 10777492 and 10 more]; TRPC3 [PMID 1319997, 1333955, 1644792, 2550068, 2558572, 2841328 and 32 more].
- GRB2 changes the state of AKT1 [PMID 1372019, 1374684, 1381348, 1652056, 2466336, 2833705 and 198 more]; PIK3CA [PMID 1375946, 1381348, 1652056, 1718989, 7499247, 7513258 and 62 more]; PIK3R1 [PMID 1375946, 1381348, 1718989, 7499247, 7513258, 8383963 and 35 more].
- GZMB changes the state of FGFR1 [PMID 22665522].
- Each of HGF, MET changes the state of PLAUR [PMID 9707175].
- HRAS changes the state of AKT1 [PMID 1652056, 7637810, 7982920, 8052307, 8524413, 8617294 and 63 more]; RAC1 [PMID 1652056, 7627555, 7982920, 8052307, 9029085, 9307042 and 67 more]; RAF1 [PMID 1386920, 1639773, 1708096, 1990291, 1996324, 7758431 and 49 more].
- INPP5D changes the state of ARFGAP1 [PMID 1319997, 2558572, 3144974, 8474027, 9388229, 15143197 and 2 more]; CALM1, CALM2, CALM3 [PMID 1319997, 2558572, 3144974, 8474027, 12429574, 15143197 and 4 more]; CHN2 [PMID 1319997, 2558572, 3144974, 8474027, 15143197, 16452634 and 2 more]; HRAS [PMID 1319997, 1379346, 2558572, 3144974, 7637786, 7684828 and 47 more]; KRAS [PMID 1319997, 2558572, 3144974, 8474027, 10918068, 12782630 and 4 more]; NFATC2 [PMID 1319997, 2558572, 3144974, 8474027, 15117942, 15143197 and 2 more]; NRAS [PMID 1319997, 1379346, 2558572, 3144974, 8474027, 9228027 and 12 more]; PRKCA [PMID 1319997, 1334462, 2196173, 2558572, 3144974, 8319594 and 14 more]; PRKCB [PMID 1319997, 1334462, 2196173, 2558572, 3144974, 8319594 and 8 more]; PRKCD [PMID 1319997, 1334462, 2196173, 2558572, 3144974, 7499357 and 22 more]; PRKCE [PMID 1319997, 1334462, 2196173, 2558572, 3144974, 7737351 and 13 more]; PRKCG [PMID 1319997, 2558572, 3144974, 8319594, 8474027, 9296496 and 4 more]; PRKCH [PMID 1319997, 2558572, 3144974, 8319594, 8474027, 15143197 and 2 more]; PRKCQ [PMID 1319997, 1334462, 2196173, 2558572, 3144974, 3919143 and 15 more]; PRRT2 [PMID 1319997, 2558572, 3144974, 8474027, 10342794, 11532940 and 3 more]; RASGRP1 [PMID 1319997, 1334462, 2196173, 2558572, 3144974, 8474027 and 9 more]; RASGRP2 [PMID 1319997, 1334462, 2196173, 2558572, 3144974, 8474027 and 9 more]; RRAS [PMID 1319997, 2558572, 3144974, 8474027, 9228027, 10777492 and 10 more]; TRPC3 [PMID 1319997, 1334462, 2196173, 2558572, 3144974, 8474027 and 7 more].
- KRAS changes the state of AKT1 [PMID 1652056, 7637810, 7982920, 8052307, 8524413, 8617294 and 63 more].
- LYN changes the state of ARFGAP1 [PMID 1319997, 1708307, 2558572, 3144974, 8125934, 8316840 and 21 more]; CALM1, CALM2, CALM3 [PMID 1319997, 1708307, 2558572, 3144974, 8125934, 8316840 and 23 more]; CHN2 [PMID 1319997, 1708307, 2558572, 3144974, 8125934, 8316840 and 21 more]; HRAS [PMID 1319997, 1371879, 1377053, 1379346, 1569084, 1708307 and 150 more]; KRAS [PMID 1319997, 1371879, 1377053, 1569084, 1708307, 1721591 and 130 more]; NFATC2 [PMID 1319997, 1708307, 2558572, 3144974, 8125934, 8316840 and 21 more]; NRAS [PMID 1319997, 1371879, 1377053, 1379346, 1569084, 1708307 and 134 more]; PRKCA [PMID 1319997, 1334462, 1708307, 2196173, 2558572, 3144974 and 38 more]; PRKCB [PMID 1319997, 1334462, 1708307, 2196173, 2558572, 3144974 and 32 more]; PRKCD [PMID 1319997, 1334462, 1708307, 2196173, 2558572, 3144974 and 47 more]; PRKCE [PMID 1319997, 1334462, 1708307, 2196173, 2558572, 3144974 and 37 more]; PRKCG [PMID 1319997, 1708307, 2558572, 3144974, 8125934, 8316840 and 23 more]; PRKCH [PMID 1319997, 1708307, 2558572, 3144974, 8125934, 8316840 and 21 more]; PRKCQ [PMID 1319997, 1334462, 1708307, 2196173, 2558572, 3144974 and 39 more]; PRRT2 [PMID 1319997, 1708307, 2558572, 3144974, 8125934, 8316840 and 22 more]; RASGRP1 [PMID 1319997, 1334462, 1708307, 2196173, 2558572, 3144974 and 33 more]; RASGRP2 [PMID 1319997, 1334462, 1708307, 2196173, 2558572, 3144974 and 33 more]; RRAS [PMID 1319997, 1708307, 2558572, 3144974, 8125934, 8316840 and 29 more]; TRPC3 [PMID 1319997, 1334462, 1708307, 2196173, 2558572, 3144974 and 31 more].
- MAP2K1 changes the state of MAPK1 [PMID 1330321, 1381507, 3287375, 7559390, 7651428, 7898932 and 983 more]; MAPK3 [PMID 1330321, 1381507, 1835084, 3287375, 7535768, 7559390 and 1109 more].
- MAP2K2 changes the state of MAPK1 [PMID 1330321, 1381507, 3287375, 7559390, 7651428, 7898932 and 154 more]; MAPK3 [PMID 1330321, 1381507, 1835084, 3287375, 7535768, 7559390 and 1099 more].
- MAP2K3 changes the state of MAPK13 [PMID 9790884, 10066767, 10201954, 11460167, 12217523, 12620219 and 23 more]; MAPK14 [PMID 7535770, 7592586, 7693711, 7839144, 7914033, 7997261 and 397 more].
- MAP2K6 changes the state of MAPK14 [PMID 7535770, 7592586, 7693711, 7839144, 7914033, 7997261 and 403 more].
- MAP2K7 changes the state of MAPK8 [PMID 7839144, 8137421, 8878481, 9162092, 9312068, 9362518 and 250 more].
- MAPK1 changes the state of FGFR2 [PMID 12419216, 12974390, 18452557, 19652666, 24275569, 31146385]; FGFR3 [PMID 12419216, 12974390, 18452557, 19652666]; RUNX2 [PMID 12110689, 19801668, 24509851]; SDC2 [PMID 12419216].
- MAPK3 changes the state of FGFR2 [PMID 12419216, 12974390, 18452557, 19652666, 24275569, 31146385]; FGFR3 [PMID 12419216, 12974390, 18452557, 19652666]; RUNX2 [PMID 12110689, 12231506, 19264160, 19801668, 21965325, 22617229 and 14 more]; SDC2 [PMID 12419216].
- NRAS changes the state of AKT1 [PMID 1652056, 7637810, 7982920, 8052307, 8524413, 8617294 and 63 more]; RAC1 [PMID 1652056, 7627555, 7982920, 8052307, 9029085, 9307042 and 67 more]; RAF1 [PMID 1386920, 1639773, 1708096, 1990291, 1996324, 7758431 and 45 more].
- PDPK1 changes the state of AKT1 [PMID 7637810, 8524413, 8617294, 8978681, 9065430, 9094314 and 1405 more].
- PIK3CA changes the state of ABI1 [PMID 1374684, 1381348, 1652056, 2466336, 2833705, 7543144 and 164 more]; ABI2, WASF1 [PMID 1374684, 1381348, 1652056, 2466336, 2833705, 7543144 and 152 more]; ADAP1 [PMID 1652056, 7982920, 8052307, 8744948, 9029085, 9307042 and 26 more]; AKT1 [PMID 1374684, 1381348, 1652056, 2466336, 2833705, 7543144 and 701 more]; AKT2 [PMID 1374684, 1381348, 1652056, 2466336, 2833705, 7543144 and 152 more]; AKT3 [PMID 1374684, 1381348, 1652056, 2466336, 2833705, 7543144 and 145 more]; APC, ARHGEF4 [PMID 1652056, 7982920, 8052307, 8744948, 9029085, 9307042 and 26 more]; ARAP3 [PMID 1652056, 7982920, 8052307, 8744948, 9029085, 9307042 and 26 more]; ARF6 [PMID 1652056, 7982920, 8052307, 8744948, 9029085, 9307042 and 40 more]; BRK1, CYFIP2, NCKAP1, WASF2 [PMID 1374684, 1381348, 1652056, 2466336, 2833705, 7543144 and 160 more]; BTK [PMID 1374684, 1381348, 1652056, 2466336, 2833705, 7543144 and 164 more]; CYTH1 [PMID 1652056, 7982920, 8052307, 8744948, 9029085, 9072969 and 27 more]; CYTH2 [PMID 1652056, 7982920, 8052307, 8744948, 9029085, 9072969 and 29 more]; CYTH3 [PMID 1652056, 7982920, 8052307, 8744948, 9029085, 9072969 and 30 more]; DOK1 [PMID 1652056, 7982920, 8052307, 8744948, 9029085, 9307042 and 27 more]; EPS8 [PMID 1652056, 7982920, 8052307, 8744948, 9029085, 9307042 and 31 more]; GAB1 [PMID 1374684, 1381348, 1652056, 2466336, 2833705, 7543144 and 148 more]; GSN [PMID 1652056, 7982920, 8052307, 8744948, 9029085, 9307042 and 25 more]; HRAS [PMID 1549362, 1652056, 2116237, 2121370, 2833817, 7637787 and 57 more]; ITK [PMID 1374684, 1381348, 1652056, 2466336, 2833705, 7543144 and 148 more]; MTOR [PMID 1652056, 7982920, 8052307, 8744948, 9029085, 9307042 and 29 more]; PDPK1 [PMID 1374684, 1381348, 1652056, 2466336, 2833705, 7543144 and 148 more]; PRKCD [PMID 1334462, 2196173, 7499357, 8749392, 9305920, 9889098 and 9 more]; PRKCQ [PMID 1334462, 2196173, 11358993, 11956228, 12473184, 14764585 and 3 more]; PRKCZ [PMID 1334462, 2196173, 7737351, 9029085, 10082559, 10891480 and 5 more]; RAC1 [PMID 1374684, 1381348, 1652056, 2466336, 2833705, 7543144 and 277 more]; SGK1 [PMID 1652056, 7982920, 8052307, 8744948, 9029085, 9307042 and 27 more]; SOS1 [PMID 1374684, 1381348, 1652056, 2466336, 2833705, 7543144 and 168 more]; VAV2 [PMID 1374684, 1381348, 1652056, 2466336, 2833705, 7543144 and 157 more].
- PIK3R1 changes the state of ABI1 [PMID 1372019, 1374684, 1381348, 1652056, 2466336, 2833705 and 169 more]; ABI2, WASF1 [PMID 1372019, 1374684, 1381348, 1652056, 2466336, 2833705 and 157 more]; ADAP1 [PMID 1652056, 7982920, 8052307, 8744948, 9029085, 9307042 and 26 more]; AKT1 [PMID 1372019, 1374684, 1381348, 1652056, 2466336, 2833705 and 1447 more]; AKT2 [PMID 1372019, 1374684, 1381348, 1652056, 2466336, 2833705 and 157 more]; AKT3 [PMID 1372019, 1374684, 1381348, 1652056, 2466336, 2833705 and 150 more]; APC, ARHGEF4 [PMID 1652056, 7982920, 8052307, 8744948, 9029085, 9307042 and 26 more]; ARAP3 [PMID 1652056, 7982920, 8052307, 8744948, 9029085, 9307042 and 26 more]; ARF6 [PMID 1652056, 7982920, 8052307, 8744948, 9029085, 9307042 and 40 more]; BRK1, CYFIP2, NCKAP1, WASF2 [PMID 1372019, 1374684, 1381348, 1652056, 2466336, 2833705 and 165 more]; BTK [PMID 1372019, 1374684, 1381348, 1652056, 2466336, 2833705 and 169 more]; CYTH1 [PMID 1652056, 7982920, 8052307, 8744948, 9029085, 9072969 and 27 more]; CYTH2 [PMID 1652056, 7982920, 8052307, 8744948, 9029085, 9072969 and 29 more]; CYTH3 [PMID 1652056, 7982920, 8052307, 8744948, 9029085, 9072969 and 30 more]; DOK1 [PMID 1652056, 7982920, 8052307, 8744948, 9029085, 9307042 and 27 more]; EPS8 [PMID 1652056, 7982920, 8052307, 8744948, 9029085, 9307042 and 31 more]; GAB1 [PMID 1372019, 1374684, 1381348, 1652056, 2466336, 2833705 and 153 more]; GSN, PIK3CA [PMID 1652056, 7982920, 8052307, 8744948, 9029085, 9307042 and 25 more]; HRAS [PMID 1549362, 1652056, 2116237, 2121370, 2833817, 7637787 and 57 more]; ITK [PMID 1372019, 1374684, 1381348, 1652056, 2466336, 2833705 and 153 more]; MTOR [PMID 1652056, 7982920, 8052307, 8744948, 9029085, 9307042 and 29 more]; PDPK1 [PMID 1372019, 1374684, 1381348, 1652056, 2466336, 2833705 and 153 more]; RAC1 [PMID 1372019, 1374684, 1381348, 1652056, 2466336, 2833705 and 351 more]; SGK1 [PMID 1652056, 7982920, 8052307, 8744948, 9029085, 9307042 and 27 more]; SOS1 [PMID 1372019, 1374684, 1381348, 1652056, 2466336, 2833705 and 173 more]; VAV2 [PMID 1372019, 1374684, 1381348, 1652056, 2466336, 2833705 and 162 more].

Genes (133): ABI1, ABI2, ADAP1, AKT1, AKT2, AKT3, APC, ARAP3, ARF6, ARFGAP1, ARHGEF4, BCL6, BCR, BGLAP, BLNK, BRK1, BTK, CALM1, CALM2, CALM3, CAMK2A, CBL, CD79A, CD79B, CDH1, CDH2, CHN2, CTNND1, CTTN, CYFIP2, CYTH1, CYTH2, CYTH3, DOK1, EDN1, EDNRA, EDNRB, EPS8, FGF1, FGF19, FGF23, FGFR1, FGFR2, FGFR3, FGFR4, FOS, FRS2, FRS3, GAB1, GNA11, GNA14, GNA15, GNAQ, GRB2, GSN, GZMB, HGF, HRAS, INPP5D, ITK, JUN, KL, KLB, KRAS, LYN, MAP2K1, MAP2K2, MAP2K3, MAP2K6, MAP2K7, MAPK1, MAPK10, MAPK11, MAPK12, MAPK13, MAPK14, MAPK3, MAPK8, MAPK9, MET, MMP9, MTOR, NCAM1, NCKAP1, NFATC2, NRAS, PDPK1, PEBP1, PIK3CA, PIK3R1, PLAU, PLAUR, PLCB1, PLCB2, PLCB3, PLCG1, PLCG2, PRKCA, PRKCB, PRKCD, PRKCE, PRKCG, PRKCH, PRKCQ, PRKCZ, PRRT2, PSEN1, PTK2B, PTPN11, RAC1, RAF1, RASA1, RASGRP1, RASGRP2, RPS6KA1, RRAS, RUNX2, SDC2, SGK1, SHC1, SOS1, SPP1, SPRY2, SRC, SSH1, STAT1, STAT3, STAT5B, SYK, TRPC3, VAV2, WASF1, WASF2
Small molecules (5): 1D-myo-inositol 1,4,5-trisphosphate; ATP; Ca ++; GTP; sphingosine 1-phosphate

Pathway: FGF signaling pathway